RHEA:49960: (1R)-1,4,5,10-tetrahydrophenazine-1-carboxylate + O2 + H(+) = 5,10-dihydrophenazine + H2O2 + CO2

Left side:
- (1R)-1,4,5,10-tetrahydrophenazine-1-carboxylate: CHEBI:132005; formula C13H11N2O2, charge -1; SMILES O=C([O-])[C@@H]1C=CCC2=C1Nc1ccccc1N2
- O2 [dioxygen]: CHEBI:15379; formula O2, charge 0; SMILES O=O
- H(+) [hydron]: CHEBI:15378; formula H, charge 1; SMILES [H+]
Right side:
- 5,10-dihydrophenazine: CHEBI:132008; formula C12H10N2, charge 0; SMILES c1ccc2c(c1)Nc1ccccc1N2
- H2O2 [hydrogen peroxide]: CHEBI:16240; formula H2O2, charge 0; SMILES OO
- CO2 [carbon dioxide]: CHEBI:16526; formula CO2, charge 0; SMILES O=C=O
Reaction SMILES (left to right): O=C([O-])[C@@H]1C=CCC2=C1NC1=C(C=CC=C1)N2.O=O.[H+]>>C1=CC2=C(C=C1)NC1=C(C=CC=C1)N2.[H]OO[H].O=C=O
Status: approved, chemically balanced.
Cross-references: MetaCyc RXN-17695; KEGG R11492
Comment: This reaction can occur spontaneously.

Literature: PMID:23897464
